MNXR133858: D-alanine--D-alanine ligase

Reaction: D-alanine + 2-hydroxyhexanoate + ATP = D-Alanyl-D-2-hydroxycaproate + ADP + phosphate
Not balanced or not checked.
Compounds:
- D-alanine (MNXM1105731; chebi:57416), C3H7NO2, charge 0, SMILES C[C@@H]([NH3+])C(=O)[O-]
- 2-hydroxyhexanoate (MNXM14259; chebi:133738), C6H11O3, charge -1, SMILES CCCCC(O)C(=O)[O-]
- ATP (MNXM3; chebi:30616), C10H12N5O13P3, charge -4, SMILES NC1=NC=NC2=C1N=CN2[C@@H]1O[C@H](COP(=O)([O-])OP(=O)([O-])OP(=O)([O-])[O-])[C@@H](O)[C@H]1O
- D-Alanyl-D-2-hydroxycaproate (MNXM167535; sabiorkM:23446)
- ADP (MNXM40333; chebi:456216), C10H12N5O10P2, charge -3, SMILES NC1=NC=NC2=C1N=CN2[C@@H]1O[C@H](COP(=O)([O-])OP(=O)([O-])[O-])[C@@H](O)[C@H]1O
- phosphate (MNXM9; chebi:43474), HO4P, charge -2, SMILES [H]OP(=O)([O-])[O-]
EC numbers: 6.3.2.4 (D-alanine--D-alanine ligase)

The same reaction in each source database:
- SABIO-RK 9630: ATP + D-Alanine + 2-Hydroxycaproate = ADP + Phosphate + D-Alanyl-D-2-hydroxycaproate
